Possible Homo sapiens genes, matched automatically to the figure's text: SMAD3, NLRP3, CASP1, IL18, COL1A1, ACTA2, CYBB, NCF1, NCF2, AKT1S1, CCND1, PIK3CA, AKT1, MTOR, RPS6KB1, EOMES, GDF3, FST, TGFB1, TBXT

Caption: Schematic representation of Elabela-32 mediated receptor independent signaling mechanism involved in growth and pluripotency of human embryonic stem cells (hESCs) and protection against hypertensive kidney disease
Paper: The network map of Elabela signaling pathway in physiological and pathological conditions. Shobha Dagamajalu, et al. J Cell Commun Signal. 2022 Mar;16(1):145-154. PMC8688647, F1
Pathway figure: Network map of Elabela signaling pathway in physiological and pathological conditions
